# Nptx2
Organism: Mus musculus
Protein name: Neuronal pentraxin-2

Receptors in cell-cell communication lists:
Nptxr (Neuronal pentraxin receptor): listed by CellTalkDB, ConnectomeDB2025, LIANA mouse consensus; inferred from the human pair; PMID 10748068, 30833544, 9261167